TGX 221
Homo sapiens, Comparative Toxicogenomics Database, MeSH C504718

TGX 221 analog results in decreased phosphorylation of protein:
- AKT1 (PMID 22588880)

TGX 221 affects the localization of protein:
- FOXO3 (PMID 26470790)

TGX 221 analog results in decreased activity of protein:
- PIK3CB (PMID 22588880)

Interactions in context:
- [PTEN gene mutant form results in increased susceptibility to TGX 221 analog] which results in decreased phosphorylation of AKT1 protein (PMID 22588880)
- [TGX 221 analog results in decreased activity of PIK3CB protein] which results in decreased phosphorylation of AKT1 protein (PMID 22588880)
- TGX 221 inhibits the reaction [TNF protein results in increased phosphorylation of AKT1 protein] (PMID 22556157)
- PIK 75 inhibits the reaction [TGX 221 affects the localization of FOXO3 protein] (PMID 26470790)
- PIK3CB protein results in increased susceptibility to TGX 221 analog (PMID 22588880)
- PTEN gene mutant form results in increased susceptibility to TGX 221 analog (PMID 22588880)

Effects on cell and tissue processes:
- PIK 75 inhibits the reaction [[TGX 221 affects protein import into nucleus] which results in increased import of FOXO3 protein], in MCF-7 Cells (PMID 26470790)
- TGX 221 affects protein import into nucleus, in MCF-7 Cells (PMID 26470790)
- [TGX 221 affects protein import into nucleus] which results in increased import of FOXO3 protein, in MCF-7 Cells (PMID 26470790)
